Organism: Yersinia pseudotuberculosis serotype IB (strain PB1/+)

Sub-pathway: phosphatidylethanolamine from CDP-diacylglycerol
Step 2 of 2: Phosphatidylserine decarboxylase proenzyme, gene psd (YPTS_0442), UniProt B2K1Z5, EC 4.1.1.65
  a 1,2-diacyl-sn-glycero-3-phospho-L-serine + H(+) = a 1,2-diacyl-sn-glycero-3-phosphoethanolamine + CO2 [RHEA:20828]
  Cofactors: pyruvate
  Location: Cell membrane; Peripheral membrane protein
  Evidence for the pathway: by sequence model

Pathway: phosphatidylethanolamine biosynthesis (phospholipid metabolism) in Yersinia pseudotuberculosis serotype IB (strain PB1/+).
